Structure and biosynthesis of capuramycin-type metabolites
Pyridoxal-5′-phosphate as an oxygenase cofactor: Discovery of a carboxamide-forming, α-amino acid monooxygenase-decarboxylase. Ying Huang, et al. Proc Natl Acad Sci U S A. 2018 Jan 30;115(5):974-979. PMC5798378, Fig. 1

Structure and biosynthesis of capuramycin-type metabolites. Proposed biosynthesis of the shared CarU core of capuramycin-type metabolites A-500359s and A-503083s starting from UMP. CapA and CapH, along with the homologs LipL and LipK from the biosynthetic pathway for A-90289 that contains an intact (5′S,6′S)-GlyU in the final metabolite, have been previously assigned in vitro. *LipK was previously shown to stereospecifically generate (5′S,6′S)-GlyU. αKG, α-ketoglutarate.
